MNXR186123: alpha-linolenoyl-CoA delta6-desaturase

Reaction: (6Z,9Z,12Z,15Z)-octadecatetraenoyl-CoA + 2 FERRICYTOCHROME-B5 + 2 H2O = (9Z,12Z,15Z)-octadecatrienoyl-CoA + 2 FERROCYTOCHROME-B5 + O2
Not balanced or not checked.
Compounds:
- (6Z,9Z,12Z,15Z)-octadecatetraenoyl-CoA (MNXM1103967; chebi:71489), C39H58N7O17P3S, charge -4, SMILES CC/C=C\C/C=C\C/C=C\C/C=C\CCCCC(=O)SCCNC(=O)CCNC(=O)[C@H](O)C(C)(C)COP(=O)([O-])OP(=O)([O-])OC[C@H]1O[C@@H](N2C=NC3=C2N=CN=C3N)[C@H](O)[C@@H]1OP(=O)([O-])[O-]
- FERRICYTOCHROME-B5 (MNXM726595; seedM:cpd27029), C34H30FeN4O4*, charge -1, SMILES [*][Fe-]123N4C5=CC6=C(C=C)C(C)=C(C=C7C(C)=C(CCC(=O)[O-])C(=[N+]71)[CH+]C1=C(CCC(=O)[O-])C(C)=C(C=C4C(C=C)=C5C)N12)N63
- H2O (WATER; mnx:WATER), H2O, charge 0, SMILES [H]O[H]
- (9Z,12Z,15Z)-octadecatrienoyl-CoA (MNXM1104785; chebi:74034), C39H60N7O17P3S, charge -4, SMILES CC/C=C\C/C=C\C/C=C\CCCCCCCC(=O)SCCNC(=O)CCNC(=O)[C@H](O)C(C)(C)COP(=O)([O-])OP(=O)([O-])OC[C@H]1O[C@@H](N2C=NC3=C2N=CN=C3N)[C@H](O)[C@@H]1OP(=O)([O-])[O-]
- FERROCYTOCHROME-B5 (MNXM726613; seedM:cpd27031), C34H30FeN4O4*, charge -2, SMILES [*][Fe-2]123N4C5=CC6=C(C=C)C(C)=C(C=C7C(C)=C(CCC(=O)[O-])C(=[N+]71)[CH+]C1=C(CCC(=O)[O-])C(C)=C(C=C4C(C=C)=C5C)N12)N63
- O2 (MNXM735438; chebi:15379), O2, charge 0, SMILES O=O

The same reaction in each source database:
- ModelSEED rxn45123 (alpha-linolenoyl-CoA delta6-desaturase): O2 + 2 H+ + alpha-Linolenoyl-CoA + 2 FERROCYTOCHROME-B5 = 2 H2O + Stearidonoyl-CoA + 2 FERRICYTOCHROME-B5
